1,2,5,6-dibenzanthracene
Xenopus laevis, Comparative Toxicogenomics Database, MeSH C026486

1,2,5,6-dibenzanthracene results in increased expression of mRNA:
- VTGA2.L (PMID 11979591)
